Pathway figure: Estrogen synthesis pathway (http://www.heflingenetics.uab.edu/cngi/esp/pathway.html)
Paper: A chain reaction approach to modelling gene pathways. Gary C. Cheng, et al. Transl Cancer Res. ;1(2):61-73. PMC3431024, Figure 1
